PLCG1: pathway-derived functional interactions
Reactome functional interaction network. Organism: Homo sapiens.

PLCG1 acts on [activation, same complex, shared input] STAT5A.
PLCG1 acts on [activation] CAMK2A, CAMK4, CDC42, CREB1, GSN, SPHK1.
PLCG1 acts on [catalysis, same complex, shared input] RAC1.
PLCG1 acts on [catalysis] AKT1, AKT2, AKT3, NRAS, PRKCE, PRKCG, PRKCI, PRKCQ, PRKD1, PRKD2, PRKD3.
PLCG1 acts on and is acted on by [activation] ABL1.
PLCG1 acts on and is acted on by [catalysis, same complex, same reaction, shared input] BTK, GRAP2, GRB2, ITK, LAT, LCP2, VAV1.
PLCG1 acts on and is acted on by [catalysis, same complex, shared input] CD247, CD3G, FCGR3A, IGHG1, IGHG2, IGHG3, IGHG4, IGHV, IGHV1-2, IGHV1-46, IGHV1-69, IGHV2-5, IGHV2-70, IGHV3-11, IGHV3-13, IGHV3-23, IGHV3-30, IGHV3-33, IGHV3-48, IGHV3-53, IGHV3-7, IGHV3-9, IGHV4-34, IGHV4-39, IGHV4-59, IGHV7-81, IGKC, IGKV1-12, IGKV1-16, IGKV1-17, IGKV1-33, IGKV1-39, IGKV1-5, IGKV1D-12, IGKV1D-16, IGKV2-29, IGKV2-30, IGKV2D-28, IGKV2D-30, IGKV2D-40, IGKV3-11, IGKV3-15, IGKV3-20, IGKV3D-20, IGKV4-1, IGKV5-2, IGLC1, IGLC2, IGLC3, IGLC6, IGLC7, IGLV, IGLV1-40, IGLV1-44, IGLV1-47, IGLV1-51, IGLV2-11, IGLV2-14, IGLV2-23, IGLV2-8, IGLV3-1, IGLV3-19, IGLV3-21, IGLV3-25, IGLV3-27, IGLV6-57, IGLV7-43, SHC1, SOS1, SYK, TEC, V1-11, V1-13, V1-16, V1-20, V1-3, V1-5, V1-7, V1-9, V2-11, V2-15, V2-17, V2-19, V2-8, V3-2, V3-3, V3-4, V4-1, V4-2, V4-6, V5-1, V5-4, V5-6, VAV2, VAV3.
PLCG1 acts on and is acted on by [catalysis, shared input] PLCG2.
PLCG1 inhibits (-) [inhibition] SPRY2.
PLCG1 is acted on by [activation, catalysis, same complex, same reaction, shared input] SRC.
PLCG1 is acted on by [activation, catalysis, same complex, shared input] FYN, KDR, LYN.
PLCG1 is acted on by [activation, catalysis] GNA15, IGHE.
PLCG1 is acted on by [activation, same complex, shared input] EPO, EPOR, FGF6, FGFR1, GAB1, JAK2, PDGFRA, VEGFA, YES1.
PLCG1 is acted on by [activation, shared input] CBL.
PLCG1 is acted on by [activation] DCC, EFNA3, EFNA5, EPHA4, FCER1A, FCER1G, FLT1, GNA11, GNA14, GNAI1, GNAI2, GNAI3, GNAO1, GNAQ, GNAZ, HGF, MET, MS4A2, NTN1, PGF, PITPNA, PTK2, S1PR1, S1PR4, SDC2.
PLCG1 is acted on by [catalysis, same complex, shared input] FCGR1A, FCGR2A, ISG15, LCK, ZAP70.
PLCG1 is acted on by [catalysis, shared input] ARIH1, HERC5, UBE2L6.
PLCG1 is acted on by [catalysis] B2M, CD3D, CD3E, CD4, HLA-DPA1, HLA-DPB1, HLA-DQA1, HLA-DQA2, HLA-DQB1, HLA-DQB2, HLA-DRA, HLA-DRB1, HLA-DRB3, HLA-DRB4, HLA-DRB5, HLA-E, KLRC2, KLRD1, KLRK1, TRAC, TRAV19, TRAV29DV5, TRAV8-4, TRBC1, TRBV12-3, TRBV7-9, TREM2, TYROBP, USP18.
PLCG1 is acted on by [expression control] SP1.
PLCG1 is functionally linked, without direction, to [same complex, same reaction, shared input] LAT2.
PLCG1 is functionally linked, without direction, to [same complex, shared input] ALK, ALKAL2, AREG, ARTN, ATIC, BCR, BDNF, BLK, BLNK, BTC, CDC37, CEP43, CNTRL, CUX1, EGF, EGFR, EPGN, ERBB2, ERBB4, EREG, ERLIN2, FGF1, FGF10, FGF16, FGF17, FGF18, FGF19, FGF2, FGF20, FGF22, FGF23, FGF3, FGF4, FGF5, FGF7, FGF8, FGF9, FGFR1OP2, FGFR2, FGFR3, FGFR4, FGR, FRS2, GAB2, GAB3, GDNF, GFRA1, GFRA2, GFRA3, GFRA4, HBEGF, HCK, HSP90AA1, IRS2, KIRREL1, KL, KLB, NGF, NPHS1, NPHS2, NPM1, NRTN, NTF3, NTF4, NTRK1, NTRK2, NTRK3, PAK1, PAK2, PDGFA, PDGFB, PDGFRB, PECAM1, PIK3CB, PSPN, RASA1, RASAL2, RET, SHC3, SOS2, STAT1, STAT4, STAT5B, STAT6, TFG, TGFA, TRIM24, TRPV1, ZMYM2.
PLCG1 is functionally linked, without direction, to [same complex] ARHGEF7, GIT1.
PLCG1 is inhibited by (-) [inhibition] CD101.